MNXR163516: (3R)-2'-hydroxyisoflavanone:NADP+ 4-oxidoreductase

Reaction: H(+) (MNXM1) + NADPH (MNXM738702) + (3R)-2'-Hydroxyisoflavanone (MNXM814675) = NADP(+) (MNXM5) + (4R)-4,2'-Dihydroxyisoflavan (MNXM814674)
Mass and charge balanced.
Compounds:
- H(+) (MNXM1; mnx:PROTON), H, charge 1, SMILES [H+]
- NADPH (MNXM738702; chebi:57783), C21H26N7O17P3, charge -4, SMILES NC(=O)C1=CN([C@@H]2O[C@H](COP(=O)([O-])OP(=O)([O-])OC[C@H]3O[C@@H](N4C=NC5=C4N=CN=C5N)[C@H](OP(=O)([O-])[O-])[C@@H]3O)[C@@H](O)[C@H]2O)C=CC1
- (3R)-2'-Hydroxyisoflavanone (MNXM814675; keggC:C21739), C15H12O3, charge 0, SMILES O=C1C2=CC=CC=C2OC[C@H]1C1=CC=CC=C1O
- NADP(+) (MNXM5; chebi:58349), C21H25N7O17P3, charge -3, SMILES NC(=O)C1=CC=C[N+]([C@@H]2O[C@H](COP(=O)([O-])OP(=O)([O-])OC[C@H]3O[C@@H](N4C=NC5=C4N=CN=C5N)[C@H](OP(=O)([O-])[O-])[C@@H]3O)[C@@H](O)[C@H]2O)=C1
- (4R)-4,2'-Dihydroxyisoflavan (MNXM814674; chebi:181952), C15H14O3, charge 0, SMILES OC1=C(C2COC3=C(C=CC=C3)[C@@H]2O)C=CC=C1
EC numbers: 1.1.1.348 ((3R)-2'-hydroxyisoflavanone reductase)

The same reaction in each source database:
- KEGG R11877 ((3R)-2'-hydroxyisoflavanone:NADP+ 4-oxidoreductase): (4R)-4,2'-Dihydroxyisoflavan + NADP+ <=> (3R)-2'-Hydroxyisoflavanone + NADPH + H+
